Relations of Homo sapiens GOLGA8R in Comparative Toxicogenomics Database, through Pathway Commons

GOLGA8R is affected by bisphenol A [PMID 33376534].